Chlordan
Mus musculus, Comparative Toxicogenomics Database, MeSH D002706

Chlordan results in increased expression of mRNA:
- Abcc4, Akr1b7, Birc5, Ccna2, Ccnb1, Cdc20, Cdca3, Cdhr1, Cdk1, Cdkn3, Cenpe, Cyp2b10, Cyp2b13, Cyp2b9, Cyp2c39, Cyp2c54, Cyp2c55, Cyp2c65, Cyp2g1, Ect2, Fndc5, Foxm1, Gadd45a, Gsta1, Gsta2, Gstt3, H1f4, Hnf4g, Il17rd, Kif20a, Kif4, Meig1, Mki67, Myc, Myoz1, Or51d1, Or8b12i, Plk1, Prc1, Shcbp1, Sln, Tpx2, Ube2c, Uhrf1 (PMID 20403969)
- Dio3, Meg3, Mirg, Rian (PMID 28541575)

Chlordan results in increased expression of protein:
- Cyp2c29, Cyp2c54, Fmo5, Por, Ugt2b34 (PMID 28541575)

Chlordan results in increased activity of protein:
- Cyp2b10, Cyp3a11 (PMID 20403969)

Chlordan results in decreased activity of protein:
- Cyp1a1 (PMID 15620088)

Chlordan affects the activity of protein:
- Gsr (PMID 15620088)

Chlordan results in decreased expression of protein:
- Gstk1 (PMID 28541575)

Interactions in context:
- Chlordan promotes the reaction [Benzo(a)pyrene results in increased activity of CASP3 protein] (PMID 19874837)
- Chlordan promotes the reaction [Benzo(a)pyrene results in increased activity of CASP7 protein] (PMID 19874837)
- Chlordan promotes the reaction [Benzo(a)pyrene results in increased phosphorylation of MAPK1 protein] (PMID 19874837)
- Chlordan promotes the reaction [Benzo(a)pyrene results in increased phosphorylation of MAPK3 protein] (PMID 19874837)
- Chlordan binds to and results in increased activity of NR1I2 protein (PMID 21115097)
- NR1I2 affects the susceptibility to Chlordan (PMID 20403969)
- NR1I3 affects the susceptibility to Chlordan (PMID 20403969)

Effects on cell and tissue processes:
- Chlordan results in increased ncRNA transcription, in Liver (PMID 28541575)
